Pathway figure: An antagonism between the AKT and beta-adrenergic signaling pathways mediated through their reciprocal effects on miR-199a-5p
Paper: An antagonism between the AKT and beta-adrenergic signaling pathways mediated through their reciprocal effects on miR-199a-5p. Shweta Rane, et al. Cell Signal. ;22(7):1054-1062. PMC2872486, F8

Caption: Subjecting cells to HPC or stimulation with insulin results in ILK-AKT-dependent downregulation of miR-199a-5p and upregulation of its targets Hif-1α and Sirt1. Conversely, βAR stimulation induces AC-cAMP-dependent upregulation of miR-199a-5p and, thereby, neutralizes the effects of the AKT pathway. Abbreviations: PIP2, phosphatidylinositol 4,5 bisphosphate; PI3K, phosphatidylinositol-3 kinase; PIP3, phosphatidylinositol 3,4,5 trisphosphate; PKD, protein kinase D; AC adenylyl cyclase; PKA, protein kinase A.
